ModelSEED model template for Gram-negative bacteria, version 7. Each reaction is followed by the functional roles that bring it into a model.

ATP + CoA + 2-Furoate => PPi + AMP + 2-Furoyl-CoA (rxn02140; conditional)

The pathway above is Furfural degradation.